Glycolysis in Streptococcus pneumoniae (strain Taiwan19F-14)

Class: Carbohydrate degradation

Sub-pathway: D-glyceraldehyde 3-phosphate and glycerone phosphate from D-glucose
Step 3 of 4: ATP-dependent 6-phosphofructokinase, gene pfkA (SPT_1303), UniProt C1CRZ7, EC 2.7.1.11
  beta-D-fructose 6-phosphate + ATP = beta-D-fructose 1,6-bisphosphate + ADP + H(+) [RHEA:16109]
  Cofactors: Mg(2+)
  Regulation: Allosterically activated by ADP and other diphosphonucleosides, and allosterically inhibited by phosphoenolpyruvate.
  Location: Cytoplasm
  Evidence for the pathway: by sequence model

Sub-pathway: pyruvate from D-glyceraldehyde 3-phosphate
Step 2 of 5: Phosphoglycerate kinase, gene pgk (SPT_0536), UniProt C1CQ04, EC 2.7.2.3
  (2R)-3-phosphoglycerate + ATP = (2R)-3-phospho-glyceroyl phosphate + ADP [RHEA:14801]
  Location: Cytoplasm
  Evidence for the pathway: by sequence model
Step 3 of 5: 2,3-bisphosphoglycerate-dependent phosphoglycerate mutase, gene gpmA (SPT_1595), UniProt C1CSS1, EC 5.4.2.11
  (2R)-2-phosphoglycerate = (2R)-3-phosphoglycerate [RHEA:15901]
  Function: Catalyzes the interconversion of 2-phosphoglycerate and 3-phosphoglycerate.
  Evidence for the pathway: by sequence model
Step 4 of 5: Enolase, gene eno (SPT_1173), UniProt C1CRM6, EC 4.2.1.11
  (2R)-2-phosphoglycerate = phosphoenolpyruvate + H2O [RHEA:10164]
  Cofactors: Mg(2+)
  Location: Cytoplasm. Secreted. Cell surface
  Evidence for the pathway: by sequence model
